Organism: Corynebacterium jeikeium (strain K411)

Sub-pathway: riboflavin from 2-hydroxy-3-oxobutyl phosphate and 5-amino-6-(D-ribitylamino)uracil
Step 1 of 2: 6,7-dimethyl-8-ribityllumazine synthase, gene ribH (jk1007), UniProt Q4JVI6, EC 2.5.1.78
  (2S)-2-hydroxy-3-oxobutyl phosphate + 5-amino-6-(D-ribitylamino)uracil = 6,7-dimethyl-8-(1-D-ribityl)lumazine + phosphate + 2 H2O + H(+) [RHEA:26152]
  Evidence for the pathway: by sequence model

Pathway: riboflavin biosynthesis (cofactor biosynthesis) in Corynebacterium jeikeium (strain K411).
